PhnR2 regulon
Burkholderia phymatum STM815, RegPrecise 3

Biological process: 2-aminoethylphosphonate utilization
Effector: 2-aminoethylphosphonate
Regulator family: GntR/Others
Regulator locus tag: Bphy_5069
Regulog: PhnR2 - Burkholderia
Regulator type: Transcription factor
Size: 9 genes in 2 operons
Method: comparative genomics reconstruction; positions are relative to the first gene's start codon

Regulated operons:
- phnS2-phnT2-phnU2-phnV-phnR2-phnA2-gap-COG4341. Site: GTTGTCGGCAAT at -125 (score 4.4). Genes: phnS2 (Bphy_5065): 2-aminoethylphosphonate ABC transporter, periplasmic binding component (TC 3.A.1.9.1); phnT2 (Bphy_5066): 2-aminoethylphosphonate ABC transporter, ATP-binding protein (TC 3.A.1.9.1); phnU2 (Bphy_5067): 2-aminoethylphosphonate ABC transporter, permease protein I (TC 3.A.1.9.1); phnV (Bphy_5068): 2-aminoethylphosphonate ABC transporter, permease protein II (TC 3.A.1.9.1); phnR2 (Bphy_5069): 2-aminoethylphosphonate uptake and metabolism regulator, GntR family; phnA2 (Bphy_5070): Phosphonoacetate hydrolase (EC 3.11.1.2); gap (Bphy_5071): putative NADP-dependentglyceraldehyde-3- phosphate dehydrogenase; COG4341 (Bphy_5072): HD phosphohydrolase-like protein.
- Bphy_5064. Site: ATTGCCGACAAC at -231 (score 4.4). Genes: Bphy_5064: 2-aminoethylphosphonate--pyruvate transaminase.
